Pathway figure: Metabolic and transcriptional adaption in tissue Treg cells
Paper: Metabolic Control of Treg Cell Stability, Plasticity, and Tissue-Specific Heterogeneity. Hao Shi, et al. Front Immunol. 2019;10:2716. PMC6917616, F3
Text mining of the figure suggests these Homo sapiens genes: IL33, FOXP3, GATA3, HPGD, AHR

Caption: Metabolic and transcriptional adaption in tissue Treg cells. VAT-Treg cell accumulation is dependent upon TCR, Foxp3, and IL-33 signaling. VAT macrophages and DCs are the major antigen-presenting cells that express MHC-II to activate and increase VAT-Treg cells. In VAT, white adipose tissue produces IL-33 to increase VAT-Treg cell generation. Leptin produced by adipose cells inhibits VAT-Treg cell proliferation and induces anergy. Leptin-neutralizing antibody reverses anergy and increases mTOR activation and Treg cell proliferation. VAT-Treg cells have high expression of enzyme hydroxyprostaglandin dehydrogenase (HPGD), which is dependent on PPARγ. HPGD produces 15-keto PGE2 to suppress conventional T cell activation and proliferation. Intestinal Treg cells mainly contain Gata3+ tTreg, RORγt+, and RORγt− pTreg cells. RORγt+ pTreg cells are the dominant population in the colon, while RORγt− pTreg cells mainly localize in small intestine. Their difference is mainly derived from the dominant effect of microbiota and dietary metabolites, respectively, in the colon and small intestine. In the colon, metabolism of tryptophan produces AhR ligands, such as kynurenine, to selectively enhance the generation of Foxp3+ Treg cells. In the small intestine, dietary vitamin A is present at high concentrations. RA, a metabolite from vitamin A, induces pTreg cells from naïve T cells in the small intestine in combination with TGF-β. RA also induces the expression of CCR9 on the surface of Treg cells to facilitate their migration to the small intestine. In tumor tissue, Treg cells not only display eTreg cell phenotypes similar to non-lymphoid organs but also express some tumor-specific gene signatures. Compared to conventional T cells, Treg cells have a metabolic advantage in tumor microenvironment, which has low glucose/amino acid, high lactate/hypoxia, and elevated oxidative stress. Genetic or pharmacological perturbation of metabolic pathway PI3K/Akt/Foxo signaling directly impacts tumor-resident Treg cell homeostasis, function and anti-tumor immunotherapy. VAT, visceral adipose tissue; AhR, aryl hydrocarbon receptor.
